RHEA:11656: L-proline--[L-prolyl-carrier protein] ligase

Enzyme classification: EC 6.2.1.53, L-proline--[L-prolyl-carrier protein] ligase
Equation: holo-[peptidyl-carrier protein] + L-proline + ATP = L-prolyl-[peptidyl-carrier protein] + AMP + diphosphate
Left side:
- holo-[peptidyl-carrier protein]: GENERIC:11480; reactive part O-(pantetheine-4'-phosphoryl)-L-serine residue (CHEBI:64479)
- L-proline [L-proline zwitterion]: CHEBI:60039; formula C5H9NO2, charge 0; SMILES O=C([O-])[C@@H]1CCC[NH2+]1
- ATP [ATP(4−)]: CHEBI:30616; formula C10H12N5O13P3, charge -4; SMILES Nc1ncnc2c1ncn2[C@@H]1O[C@H](COP(=O)([O-])OP(=O)([O-])OP(=O)([O-])[O-])[C@@H](O)[C@H]1O
Right side:
- L-prolyl-[peptidyl-carrier protein]: GENERIC:14109; reactive part O-(S-L-prolylpantetheine-4'-phosphoryl)serine residue betaine (CHEBI:138622)
- AMP [adenosine 5'-monophosphate(2−)]: CHEBI:456215; formula C10H12N5O7P, charge -2; SMILES Nc1ncnc2c1ncn2[C@@H]1O[C@H](COP(=O)([O-])[O-])[C@@H](O)[C@H]1O
- diphosphate [diphosphate(3−)]: CHEBI:33019; formula HO7P2, charge -3; SMILES O=P([O-])([O-])OP(=O)([O-])O
Reaction SMILES (left to right): *N[C@@H](COP(=O)([O-])OCC(C)(C)[C@@H](O)C(=O)NCCC(=O)NCCS)C(*)=O.O=C([O-])[C@@H]1CCC[NH2+]1.NC1=NC=NC2=C1N=CN2[C@@H]1O[C@H](COP(=O)([O-])OP(=O)([O-])OP(=O)([O-])[O-])[C@@H](O)[C@H]1O>>*N[C@@H](COP(=O)([O-])OCC(C)(C)[C@@H](O)C(=O)NCCC(=O)NCCSC(=O)[C@@H]1CCC[NH2+]1)C(*)=O.NC1=NC=NC2=C1N=CN2[C@@H]1O[C@H](COP(=O)([O-])[O-])[C@@H](O)[C@H]1O.O=P([O-])([O-])OP(=O)([O-])O
Status: approved, chemically balanced.
Cross-references: MetaCyc RXN-15779; MetaCyc RXN-19065; MetaCyc RXN-19068; MetaCyc RXN-19069; MetaCyc RXN1A0-6104; KEGG R12056
Comment: Multi-step reaction: RHEA:56276 and RHEA:56280

Enzymes curated in Swiss-Prot (4 proteins, 4 organisms):
- Aspergillus aculeatus (strain ATCC 16872 / CBS 172.66 / WB 5094): aneB, Nonribosomal peptide synthetase aneB (A0A1L9WUW3; physiological direction left-to-right; experimental; PMID:31618514)
- Prodigiosinella confusarubida (Serratia sp. (strain ATCC 39006)): pigI, L-proline--[L-prolyl-carrier protein] ligase (Q5W263; experimental; PMID:17002325)
- Pseudomonas fluorescens (strain ATCC BAA-477 / NRRL B-23932 / Pf-5): pltF, L-proline--[L-prolyl-carrier protein] ligase (Q4KCY5; experimental; PMID:11880032)
- Streptomyces coelicolor (strain ATCC BAA-471 / A3(2) / M145): redM, L-proline--[L-prolyl-carrier protein] ligase (O54154; experimental; PMID:11880032)

Literature: PMID:15853884, PMID:11880032, PMID:15528645
